# Axonemal radial spoke subunits
Organism: Homo sapiens
Source: HGNC, mainclass

Members (8):
RSPH1, RSPH10B, RSPH10B2, RSPH14, RSPH3, RSPH4A, RSPH6A, RSPH9